L-alanine degradation I

Organisms with evidence: Escherichia coli str. K-12 substr. MG1655, Pseudomonas putida, Pseudomonas putida KT2440, Enterococcus gallinarum
Source: MetaCyc

Identifier: ALADEG-PWY
Pathway class: L-alanine Degradation
Expected taxonomic range: Bacteria
Key reactions: D-alanine dehydrogenase

Reactions in order:
1. L-alanine <=> D-alanine (EC 5.1.1.10, 5.1.1.1; ALARACECAT-RXN)
   enzyme: alanine racemase [Escherichia coli], encoded by malY (b1622), metC (b3008); cofactors: pyridoxal 5'-phosphate; located in cytosol
   enzyme: alanine racemase [Pseudomonas putida], encoded by dadX (PP_5269); cofactors: pyridoxal 5'-phosphate; located in cytosol
   enzyme: alanine racemase [Escherichia coli], encoded by dadX (b1190); cofactors: pyridoxal 5'-phosphate; inhibited by glycyl-glycine, 2-chloro-L-alanine, glycine, L-cycloserine (competitive), D-cycloserine (competitive); located in cytosol
   enzyme: alanine racemase [Pseudomonas putida], encoded by alr (PP_3722); cofactors: pyridoxal 5'-phosphate; located in periplasm (sensu Gram-negative Bacteria)
   enzyme: alanine racemase, gene not recorded (protein alanine racemase subunit); cofactors: pyridoxal 5'-phosphate; inhibited by phenylhydrazine, hydroxylamine
   enzyme: alanine racemase [Escherichia coli], encoded by alr (b4053); cofactors: pyridoxal 5'-phosphate; inhibited by D-cycloserine; located in cytosol
   enzyme: alanine racemase [Enterococcus gallinarum], encoded by vanT (Q9X3P3)
2. an electron-transfer quinone [out] + H2O + D-alanine => an electron-transfer quinol [out] + ammonium + pyruvate (EC 1.4.5.-; DALADEHYDROG-RXN)
   enzyme: D-alanine:quinone oxidoreductase (deaminating) [Escherichia coli], encoded by dadA (b1189); cofactors: FAD; located in cytosol, inner membrane (sensu Gram-negative Bacteria)

Genes (6): malY, dadX, alr, metC, vanT, dadA
